Caption: (A) The proposed new aerobic benzoate metabolic pathway in A. evansii and the conventional β-ketoadipate pathway. Compounds: 1, benzoate; 2, protocatechuate; 3, catechol; 4, β-ketoadipate; 5, β-ketoadipyl-CoA; 6, succinyl-CoA; 7, acetyl-CoA; 8, benzoyl-CoA; 9, 2,3-dihydro-2,3-dihydroxybenzoyl-CoA; 10, 3,4-dehydroadipyl-CoA semialdehyde; 11, cis-3,4-dehyroadipyl-CoA; 12, trans-2,3-dehydroadipyl-CoA; 13, β-hydroxyadipyl-CoA; 14, β-hydroxyadipyl-CoA lactone. The two pathways merge at β-ketoadipyl-CoA (compound 5). (B) The aerobic benzoate oxidation gene cluster of A. evansii is experimentally shown, as well as putative functions of the gene products. The sizes of the different open reading frames are indicated beneath the arrows.
Paper: Aerobic Benzoyl-Coenzyme A (CoA) Catabolic Pathway in Azoarcus evansii: Conversion of Ring Cleavage Product by 3,4-Dehydroadipyl-CoA Semialdehyde Dehydrogenase. Johannes Gescher, et al. J Bacteriol. 2006 Apr;188(8):2919-2927. PMC1446997, F1
Pathway figure: The proposed new aerobic benzoate metabolic pathway in A
